MNXR162571: R Hydroxyacyl CoANADP oxidoreductase

Reaction: 3 oxo 7Z tetradecenyl CoA (MNXM1091917) + NADPH (MNXM738702) = NADP(+) (MNXM5) + (R)-3-hydroxy-cis-myristol-7-eoyl-CoA (MNXM6018)
Not balanced or not checked.
Compounds:
- 3 oxo 7Z tetradecenyl CoA (MNXM1091917; biggM:3otdccoa)
- NADPH (MNXM738702; chebi:57783), C21H26N7O17P3, charge -4, SMILES NC(=O)C1=CN([C@@H]2O[C@H](COP(=O)([O-])OP(=O)([O-])OC[C@H]3O[C@@H](N4C=NC5=C4N=CN=C5N)[C@H](OP(=O)([O-])[O-])[C@@H]3O)[C@@H](O)[C@H]2O)C=CC1
- NADP(+) (MNXM5; chebi:58349), C21H25N7O17P3, charge -3, SMILES NC(=O)C1=CC=C[N+]([C@@H]2O[C@H](COP(=O)([O-])OP(=O)([O-])OC[C@H]3O[C@@H](N4C=NC5=C4N=CN=C5N)[C@H](OP(=O)([O-])[O-])[C@@H]3O)[C@@H](O)[C@H]2O)=C1
- (R)-3-hydroxy-cis-myristol-7-eoyl-CoA (MNXM6018; biggM:R_3hcmrs7ecoa)

The same reaction in each source database:
- BiGG RHACOAR141d7 (R Hydroxyacyl CoANADP oxidoreductase): Nicotinamide adenine dinucleotide phosphate + (R)-3-hydroxy-cis-myristol-7-eoyl-CoA = H+ + Nicotinamide adenine dinucleotide phosphate - reduced + 3 oxo  7Z  tetradecenyl CoA
